PD 98058
Rattus norvegicus, Comparative Toxicogenomics Database, MeSH C466090

Effects on cell and tissue processes:
- PD 98058 inhibits the reaction [[4-Aminopyridine affects cellular calcium ion homeostasis] which results in increased abundance of Calcium], in Cerebral Cortex, Presynaptic Terminals, Cytosol (PMID 35643327)
